A mathematical model


Rules and equations
- d(V)/dt = (-(INaTTX + IKTEA + IK + INa + INaV + IB + ICa + ICaCa + Iappx)) / Cm
- d(Ca)/dt = rho * ((-ICa) / (2 * F * vol) - ks * Ca)
- d(mB)/dt = (1 / (1 + exp(0.4 * (V + 34))) - mB) / 0.05
- d(hB)/dt = (1 / (1 + exp((-0.55) * (V + 43))) - hB) / 1.5
- d(m)/dt = (1 / (1 + exp((-0.4) * (V + 31))) - m) / 0.0005
- d(h)/dt = (1 / (1 + exp(0.25 * (V + 45))) - h) / 0.01
- d(n)/dt = (1 / (1 + exp((-0.18) * (V + 25))) - n) / 0.015
- d(mCa)/dt = (1 / (1 + exp((-0.2) * V)) - mCa) / 0.01
- vol = 4 / 3 * pi * R * R * R
- Iappx = 
- INaV = gNaV * 1 / (1 + exp((-0.2) * (V + 45))) * (V - VNa)
- IK = gK * (V - Vk)
- INa = gNa * (V - VNa)
- IB = gB * mB * hB * (V - VB)
- INaTTX = gNaTTX * m * m * m * h * (V - VNa)
- IKTEA = gKTEA * n * n * n * n * (V - VK)
- ICa = gCa * mCa * mCa * (V - VCa)
- ICaCa = gCaCa * 1 / (1 + exp((-0.06) * (V + 45))) * 1 / (1 + exp(kbeta * (Ca - beta))) * (V - VCa)

Functions
- max(x, y) = {x if x > y; otherwise y}
- min(x, y) = {x if x < y; otherwise y}
- heav(x) = {0 if x < 0; 1 if x > 0}

Parameters
gNa = 0.0231; gNaV = 0.11; gB = 0.1372; gCa = 1.5; gCaCa = 0.02; Iapp = -0.5; Cm = 0.02; R = 0.1; F = 96485; gK = 0.25; gNaTTX = 400; gKTEA = 10
VNa = 40; VK = -70; VB = -58; VCa = 150; ks = 50; rho = 0.002; kbeta = 15000; beta = 4e-05; V = -42; Ca = 6e-05; mB = 0.95; hB = 0.77
m = 0.14; n = 0.048; mCa = 0.0002; h

This is jtb-kk.ode (SBML model, repository matthiaskoenig/sbmlutils).



XPP model
This model was converted from XPP ode format to SBML using sbmlutils-0.1.5a6.
# Komendantov A.0 and Kononenko N.I. # Determenistic chaos in mathematical model of pacemaker activity in bursting neuron, Helix pomatia. # J. theor. Biol: 183, 219-230, 1996
#################################### Control parameters ############################################ # Example 1. Chaotic activity #p gB=0.1372 #p gNa=0.0231, gNaV=0.11, gCa=1.5, gCaCa=0.02, Iapp=0.0
# Example 2. Spiking (beating) activity #p gB=0.11
# Example 3. Period-two spiking activity # gB=0.124
# Example 4. Period-four spiking activity # gB=0.130
# Example 5. Bursting activity # p gB=0.1650
################################################################################################### # Example 6. Mode transition from chaotic activity into bursting one evoked by short depolarization) p gNa=0.0231,gNaV=0.11,gB=0.1372,gCa=1.5,gCaCa=0.02,Iapp=-0.5
# Example 7. Chaotic bursting mode #p gNa=0.02, gNaV=0.13, gB=0.18, gCa=1.0, gCaCa=0.01, Iapp=0.0
############################# Fixed parameter ####################################################### number Cm=0.02,R=0.1,F=96485 p gK=0.25,gNaTTX=400.0,gKTEA=10.0 p VNa=40.0,VK=-70.0,VB=-58.0,VCa=150.0 p ks=50.0,rho=0.002,kbeta=15000,beta=0.00004
########################### Equations vol=4/3*pi*R*R*R Iappx=if((t>=70.0)&(t<=72.0))then(Iapp)else(0.0)
########################### Currents #################################### INaV=gNaV*(1/(1+exp(-0.2*(V+45))))*(V-VNa) IK=gK*(V-Vk) INa=gNa*(V-VNa) IB=gB*mB*hB*(V-VB) INaTTX=gNaTTX*m*m*m*h*(V-VNa) IKTEA=gKTEA *n*n*n*n*(V-VK) ICa=gCa*mCa*mCa*(V-VCa) ICaCa=gCaCa*(1/(1+exp(-0.06*(V+45))))*(1/(1+exp(kbeta*(Ca-beta))))*(V-VCa)
########################## Differential equations #################### V'=-(INaTTX+IKTEA+IK+INa+INaV+IB+ICa+ICaCa+Iappx)/Cm Ca'=rho*(-ICa/(2*F*vol)-ks*Ca) mB'=(1/(1+exp(0.4*(V+34)))-mB)/0.05 hB'=(1/(1+exp(-0.55*(V+43)))-hB)/1.5 m'=(1/(1+exp(-0.4*(V+31)))-m)/0.0005 h'=(1/(1+exp(0.25*(V+45)))-h)/0.01 n'=(1/(1+exp(-0.18*(V+25)))-n)/0.015 mCa'=(1/(1+exp(-0.2*V))-mCa)/0.01
####################### Initial conditions ########################### # initial conditions: Examples 1-6. V(0)=-42 Ca(0)=6e-05 mB(0)=0.95 hB(0)=0.77 m(0)=0.14 n(0)=0.048 mCa(0)=0.0002
# initial conditions: Example 7, chaotic bursting #V(0)=-55.56913 #Ca(0)=3.593358e-05 #mB(0)=0.0 #hB(0)=0.0 #m(0)=0.0 #n(0)=0.0 #mCa(0)=0.0
@ MAXSTOR=10000000 @ TOTAL=150.0 @ DT=0.0001
@ XLO=0.0, XHI=150.0, YLO=-65.0, YHI=55.0 done
This file has been produced by sbmlutils.
Copyright © 2017 Matthias Koenig
Redistribution and use of any part of this model, with or without modification, are permitted provided that the following conditions are met:
Redistributions of this SBML file must retain the above copyright notice, this list of conditions and the following disclaimer.
Redistributions in a different form must reproduce the above copyright notice, this list of conditions and the following disclaimer in the documentation and/or other materials provided with the distribution.